HAUS1
Organism: Homo sapiens
Identifier: Q96CS2
Protein name: HAUS augmin-like complex subunit 1

Regulation collected from pathway and interaction resources:
1. E2F4 (Transcription factor E2F4) regulates transcription of HAUS1 [HTRIdb; PMID 17531812]
2. Binding partners, no direction known: CCHCR1 [HuRI, IntAct; PMID 25416956, 32296183]; DMD [HINT, IntAct; PMID 33961781, 25416956]; HAUS4 [DIP, HINT, IntAct; PMID 25173975, 19369198, 36114186, 27107012]; HAUS6 [HINT, IntAct; PMID 19369198, 25173975]; IFT20 [HINT, IntAct; PMID 33961781, 25416956]; KRT38 [HINT, IntAct; PMID 33961781, 25416956, 29892012]; MCM10 [HPRD, SPIKE; PMID 15232106, 16189514]; MCM3 [HPRD, SPIKE; PMID 15232106, 16189514]; ODAD1 [HINT, IntAct; PMID 33961781, 25416956]; TRIM69 [HuRI, IntAct; PMID 32296183]; TSG101 [HuRI, IntAct; PMID 25416956, 32296183]; WASHC3 [HuRI, IntAct; PMID 21516116, 25416956, 32296183]

Intercellular roles and location: intracellular